Linker of nucleoskeleton and cytoskeleton (LINC) complex
KEGG network element N01822, Homo sapiens
Type: Reference

[Definition]
DES == PLEC == (SYNE3,SYNE1,SYNE2) == (SUN,TMEM43,EMD,LBR) == (LMNA+LMNB)

[Steps]
Step 1: DES forms a complex with PLEC.
Step 2: PLEC forms a complex with (SYNE3,SYNE1,SYNE2).
Step 3: (SYNE3,SYNE1,SYNE2) forms a complex with (SUN,TMEM43,EMD,LBR) (((SUN1, SUN2), TMEM43, EMD, LBR)).
Step 4: (SUN,TMEM43,EMD,LBR) forms a complex with (LMNA+LMNB) (LMNA+LMNB1, LMNB2).

[Genes]
  DES; desmin (GeneID 1674)
  PLEC; plectin (GeneID 5339)
  SYNE3; spectrin repeat containing nuclear envelope family member 3 (GeneID 161176)
  SYNE1; spectrin repeat containing nuclear envelope protein 1 (GeneID 23345)
  SYNE2; spectrin repeat containing nuclear envelope protein 2 (GeneID 23224)
  SUN1; Sad1 and UNC84 domain containing 1 (GeneID 23353)
  SUN2; Sad1 and UNC84 domain containing 2 (GeneID 25777)
  TMEM43; transmembrane protein 43 (GeneID 79188)
  EMD; emerin (GeneID 2010)
  LBR; lamin B receptor (GeneID 3930)
  LMNA; lamin A/C (GeneID 4000)
  LMNB1; lamin B1 (GeneID 4001)
  LMNB2; lamin B2 (GeneID 84823)

[Network maps]
  Cytoskeleton in muscle cells (nt06539)

[Pathways]
  Cytoskeleton in muscle cells (hsa04820)

[References]
  Stroud MJ et al. Linker of nucleoskeleton and cytoskeleton complex proteins in cardiac structure, function, and disease. Circ Res 114:538-48 (2014) doi:10.1161/CIRCRESAHA.114.301236
  Smith LR et al. Systems analysis of biological networks in skeletal muscle function. Wiley Interdiscip Rev Syst Biol Med 5:55-71 (2013) doi:10.1002/wsbm.1197
